# MAPK1

Organism: ferret
Source: PhosphoSitePlus kinase-substrate dataset
Notation: residue and position, then seven residues on each side, with modifiable residues in lower case

Substrates (1):
- SVIL: S132 DSEADSEsPSRYTKS (in vivo and in vitro, human kinase)
